Relations of Homo sapiens LAT2 in PhosphoSitePlus, through Pathway Commons

LAT2 has its phosphorylation controlled by KIT [PMID 17993265, 21552520]; LYN [PMID 14722116, 15010370, 16497976, 16946300, 17993265, 20090780 and 6 more]; SYK [PMID 14722116, 15010370, 16497976, 16946300, 17993265, 18180459 and 7 more].
LAT2 has its state changed by KIT [PMID 1374684, 1381348, 2466336, 2833705, 7543144, 7624799 and 117 more]; LYN [PMID 1374684, 1381348, 2466336, 2833705, 7543144, 7624799 and 130 more]; SYK [PMID 1374684, 1381348, 2466336, 2833705, 7543144, 7624799 and 131 more].